Relations of Homo sapiens SLC9A5 in PhosphoSitePlus, through Pathway Commons

SLC9A5 has its phosphorylation controlled by CSNK2A1 [PMID 21296876]; GRK2 [PMID 21296876].